Pathway figure: Microbial functions and species involved in carbohydrate metabolism and energy metabolism in the rumen of HH and LL cows
Paper: Multi-omics reveals that the rumen microbiome and its metabolome together with the host metabolome contribute to individualized dairy cow performance. Ming-Yuan Xue, et al. Microbiome. 2020;8:64. PMC7218573, F4
Text mining of the figure suggests these Homo sapiens genes: CD36, NUCB2, CAPG, SMN1

Caption: Microbial functions and species involved in carbohydrate metabolism and energy metabolism in the rumen of HH and LL cows. a Metabolic pathways involved in VFAs biosynthesis and methanogenesis (CO2/H2pathway). b Consolidation of results from the rumen microbial taxa, pathways, and rumen volatile fatty acids.
